EGYT 3615
Rattus norvegicus, Comparative Toxicogenomics Database, MeSH C054715

EGYT 3615 results in decreased expression of protein:
- Prl (PMID 2551306)
